Organism: Desulfotalea psychrophila (strain LSv54 / DSM 12343)

Member: Formate--tetrahydrofolate ligase, gene fhs (DP2227), UniProt Q6AL19, EC 6.3.4.3
  (6S)-5,6,7,8-tetrahydrofolate + formate + ATP = (6R)-10-formyltetrahydrofolate + ADP + phosphate [RHEA:20221]
  Evidence for the pathway: by sequence model
Member: Bifunctional protein FolD, gene folD (DP1901), UniProt Q6ALZ5, EC 1.5.1.5, 3.5.4.9
  (6R)-5,10-methylene-5,6,7,8-tetrahydrofolate + NADP(+) = (6R)-5,10-methenyltetrahydrofolate + NADPH [RHEA:22812]
  (6R)-5,10-methenyltetrahydrofolate + H2O = (6R)-10-formyltetrahydrofolate + H(+) [RHEA:23700]
  Function: Catalyzes the oxidation of 5,10-methylenetetrahydrofolate to 5,10-methenyltetrahydrofolate and then the hydrolysis of 5,10-methenyltetrahydrofolate to 10-formyltetrahydrofolate.
  Evidence for the pathway: by sequence model
Member: Serine hydroxymethyltransferase, gene glyA (DP1875), UniProt Q6AM21, EC 2.1.2.1
  (6R)-5,10-methylene-5,6,7,8-tetrahydrofolate + glycine + H2O = (6S)-5,6,7,8-tetrahydrofolate + L-serine [RHEA:15481]
  Cofactors: pyridoxal 5'-phosphate
  Location: Cytoplasm
  Function: Catalyzes the reversible interconversion of serine and glycine with tetrahydrofolate (THF) serving as the one-carbon carrier. This reaction serves as the major source of one-carbon groups required for the biosynthesis of purines, thymidylate, methionine, and other important biomolecules. Also exhibits THF-independent aldolase activity toward beta-hydroxyamino acids, producing glycine and aldehydes, via a retro-aldol mechanism.
  Evidence for the pathway: by sequence model

Pathway: tetrahydrofolate interconversion (one-carbon metabolism) in Desulfotalea psychrophila (strain LSv54 / DSM 12343).
